Pathway: Sesquiterpene biosynthesis
Organism: Picea engelmannii x Picea glauca (Hybrid white spruce)

Class: Sesquiterpene biosynthesis

Member: (E,E)-alpha-farnesene synthase, gene TPS-Far/Oci, UniProt F2XF99, EC 4.2.3.46, 4.2.3.106
  (2E,6E)-farnesyl diphosphate = (3E,6E)-alpha-farnesene + diphosphate [RHEA:27421] PMID:21385377
  (2E)-geranyl diphosphate = (E)-beta-ocimene + diphosphate [RHEA:32691] PMID:21385377
  Cofactors: Mg(2+), Mn(2+)
  Function: Terpene synthase (TPS) involved in the biosynthesis of sesquiterpene and monoterpene natural products included in conifer oleoresin secretions and volatile emissions; these compounds contribute to biotic and abiotic stress defense against herbivores and pathogens (PubMed:21385377). Catalyzes the conversion of (2E,6E)-farnesyl diphosphate (FPP) to (3E,6E)-alpha-farnesene and of (2E)-geranyl diphosphate (GPP) to (E)-beta-ocimene (PubMed:21385377).
  Evidence for the pathway: experimental (PMID:21385377)
Member: Longifolene synthase, gene TPS-Lonf, UniProt F2XFA0, EC 4.2.3.58
  (2E,6E)-farnesyl diphosphate = longifolene + diphosphate [RHEA:25464] PMID:21385377
  Cofactors: Mg(2+), Mn(2+)
  Evidence for the pathway: experimental (PMID:21385377)
